Regulated entity: PIP4P1
Type: protein
Organism: Homo sapiens
Identifier: Q86T03
Protein name: Type 1 phosphatidylinositol 4,5-bisphosphate 4-phosphatase

Curated causal relations that act on it:
- TFE3 (Transcription factor E3) increases the expression of PIP4P1 by transcriptional regulation (indirect).
  Evidence (PMID 29146937): TFEB regulates lysosomal positioning by modulating TMEM55B expression and JIP4 recruitment to lysosomes
  Evidence (PMID 29146937): MEM55B levels are transcriptionally upregulated following TFEB and TFE3 activation by starvation or cholesterol-induced lysosomal stress.
- TFEB (Transcription factor EB) increases the expression of PIP4P1 by transcriptional regulation (indirect).
  Evidence (PMID 19556463; Figure 1): Under aberrant lysosomal storage conditions, TFEB translocated from the cytoplasm to the nucleus, resulting in the activation of its target genes. Expression analysis of lysosomal genes after TFEB overexpression and silencing. Blue bars show the fold change of the mRNA levels of lysosomal genes in TFEB- versus pcDNA3-transfected cells.